Complex: FXR1 RNA-binding homodimer
Organism: Homo sapiens
Complex Portal accession: CPX-8323
Assembly: Homodimer

mRNA binding complex that play a critical role in mRNA metabolism, regulating alternative mRNA splicing, mRNA stability, mRNA dendritic transport and postsynaptic local protein synthesis of target mRNAs. Undergoes liquid-liquid phase separation on binding to target mRNAs leading to their assembly into cytoplasmic membrane‐less ribonucleoprotein stress granules that both concentrates mRNAs with associated regulatory factors and also sequesters them in the cytoplasm preventing nuclear functions such as alternative splicing, transcriptional regulation or mRNA processing.

Gene Ontology: cytoplasmic stress granule (GO:0010494); mRNA binding (GO:0003729); regulation of mRNA metabolic process (GO:1903311)

Components:
1. FXR1 (RNA-binding protein FXR1, UniProt P51114), 2 copies

Evidence: biological system reconstruction evidence based on paralogy evidence used in manual assertion (ECO:0005546)
References: PMID 17850748, PMID 32878499, PMID 30765518, PMID 7489725